# Translation initiation factor eIF-2B subunit beta (gene EIF2B2, UniProt P49770, HMDBP08375, locus 14q24.3); also called S20I15, S20III15, eIF-2B GDP-GTP exchange factor subunit beta

Organism: Homo sapiens
General function: Involved in cellular metabolic process
Specific function: Catalyzes the exchange of eukaryotic initiation factor 2-bound GDP for GTP
Domains: IF-2B (PF01008)

## Associated metabolites
Guanosine triphosphate

## Gene Ontology
Process: cellular metabolic process; metabolic process

## References
PMID 15489334, PMID 12508121, PMID 7596406, PMID 11704758, PMID 12707859